One lipid class (a kind of Hexosyl ceramide), from SwissLipids.
SMILES: CCCCCCCCCCCCCCC[C@@H](O)[C@H](CO[C@@H]1O[C@H](CO)[C@@H](O)[C@H](O)[C@H]1O)NC([*])=O

Name of this entry: Glucosyl ceramide (d18:0).